Automatic matches of the figure's words to Homo sapiens gene names (unchecked): ME1, LPL, CPT2, MMP1, UCP1, ILK, UBC

Caption: The perturbed pattern of genes in the peroxisome proliferation activator receptor (PPAR) signaling pathway by DEX administration (ethanol plus DEX vs. ethanol). Green and red indicate downregulated and upregulated individual genes, respectively. The scale indicates the number of log2 (fold change). VLDL, very-low-density lipoprotein; FATP, fatty acid transport protein; FABP, fatty acid binding protein; NSAID, nonsteroidal anti-inflammatory drug; RXR, retinoid X receptor; KEGG, Kyoto Encyclopedia of Genes and Genomes.
Paper: Increased plasma corticosterone contributes to the development of alcoholic fatty liver in mice. Xiuhua Sun, et al. Am J Physiol Gastrointest Liver Physiol. 2013 Dec 1;305(11):G849-G861. PMC3882437, F4
Pathway figure: Perturbed pattern of genes in the peroxisome proliferation activator receptor (PPAR) signaling pathway by DEX administration (ethanol plus DEX vs
